Relations of Homo sapiens CYP4A11 in PathBank, through Pathway Commons
These relations were computed from reaction records, so a cited paper may support only one of the underlying steps.

CYP4A11 catalyses a step that follows the step catalysed by FADS1.
CYP4A11 catalyses a step that precedes the step catalysed by BCHE; CES1; CES2; MINPP1.